Transduction of TGFB pathway signaling and mechanisms of drug action
Therapeutic Opportunities of Marfan Syndrome: Current Perspectives. Xiaoying Feng, et al. Drug Des Devel Ther. 2025;19(NA). PMC12399795, F1

The transduction of TGF-β pathway signaling and mechanisms of drug action. (A) Extracellular microfibrils usually bind to large latent complexes composed, including TGFβ, latency-associated peptide (LAP), and latent transforming growth factor-b binding proteins (LTBPs). This interaction is proposed to suppress the release of free and active TGFβ. MFS leads to abnormal microfiber and failure of large latent complex sequestration and subsequent activation of TGF-β signaling cascades (right side). Free and active TGFβ interacts with its cell surface receptor and phosphorylation (P) of the R-Smad proteins (R-Smads 2 and 3), which form heteromeric complexes with Smad4 and translocate from cytoplasm to nucleus and mediate TGFβ-induced transcriptional responses. (B) Losartan acts on angiotensin receptors(ATR) to reduce TGFβ signaling activation. Methotrexate inhibits TGFβ activity. Doxycycline and indomethacin indirectly modulate the TGFβ signaling pathway through MMPs, thereby regulating extracellular matrix stability and TGFβ release

Automatic matches of the figure's words to Homo sapiens gene names (unchecked): LAP, TGFBR1, TGFBR2, SMAD2, SMAD3, SMAD4
